roquefortine L (cpd35998) in ModelSEED biochemistry

formula C22H21N5O3, charge 0, mass 403.44; SMILES C=CC(C)(C)C12CC3C(=O)N/C(=C/c4cnc[nH]4)C(=O)N3C1=[N+]([O-])c1ccccc12; InChIKey JKXUAFUJOVITSU-OQLLNIDSSA-N

MetaCyc CPD-17395

Formed in:
- O2 + Reduced flavin + N1-hydroxy-roquefortine C <=> 2 H2O + H+ + Flavin + roquefortine L (rxn47397)
Consumed in:
- O2 + Reduced flavin + roquefortine L <=> H2O + H+ + Flavin + glandicoline B (rxn44088)